puag-haad
Mus musculus, Comparative Toxicogenomics Database, MeSH C034912

Puag-haad results in increased expression of mRNA:
- Elovl3, Foxo3, Ppargc1a, Prdm16, Ucp1 (PMID 30577593)

Puag-haad results in increased expression of protein:
- Foxo3, Ppargc1a, Prdm16, Ucp1 (PMID 30577593)
- Hmox1 (PMID 26102008)

Puag-haad results in decreased expression of mRNA:
- Fabp4, Nnmt, Pparg, Rarres2 (PMID 30577593)

Puag-haad results in decreased activity of protein:
- Tyr (PMID 11864987)

Effects on cell and tissue processes:
- puag-haad results in increased cholesterol homeostasis, in Serum (PMID 30577593)
- [puag-haad results in increased cholesterol homeostasis] which results in decreased abundance of Cholesterol, in Serum (PMID 30577593)
- puag-haad results in increased energy derivation by oxidation of organic compounds, in Body Regions (PMID 30577593)
- [puag-haad results in increased energy derivation by oxidation of organic compounds] which results in increased fever generation, in Body Regions (PMID 30577593)
- puag-haad results in increased fatty acid homeostasis, in Serum (PMID 30577593)
- [puag-haad results in increased fatty acid homeostasis] which results in decreased abundance of Fatty Acids, Nonesterified, in Serum (PMID 30577593)
- puag-haad inhibits the reaction [Carbon Tetrachloride results in increased lipid oxidation], in Liver (PMID 26102008)
- puag-haad inhibits the reaction [[Carbon Tetrachloride results in increased lipid oxidation] which results in increased abundance of 4-hydroxy-2-nonenal], in Liver (PMID 26102008)
- puag-haad results in increased negative regulation of lipid storage, in 3T3-L1 Cells, Adipocytes (PMID 30577593)
- puag-haad results in increased negative regulation of lipid storage, in Mesenchymal Stem Cells, Adipocytes (PMID 30577593)
- puag-haad inhibits the reaction [Dietary Fats results in increased positive regulation of adipose tissue development], in Intra-Abdominal Fat (PMID 30577593)
- puag-haad inhibits the reaction [Dietary Fats results in increased positive regulation of cell size], in Intra-Abdominal Fat, Adipocytes (PMID 30577593)
- puag-haad inhibits the reaction [[Dexamethasone co-treated with 1-Methyl-3-isobutylxanthine co-treated with INS protein co-treated with GW 1929] results in increased positive regulation of fat cell differentiation], in Mesenchymal Stem Cells, Cell Line, Tumor (PMID 30577593)
- puag-haad inhibits the reaction [[Dexamethasone co-treated with 1-Methyl-3-isobutylxanthine co-treated with INS protein] results in increased positive regulation of fat cell differentiation], in 3T3-L1 Cells (PMID 30577593)
- puag-haad inhibits the reaction [Carbon Tetrachloride results in increased protein oxidation], in Liver (PMID 26102008)
- puag-haad inhibits the reaction [Dietary Fats results in increased triglyceride biosynthetic process], in Liver (PMID 29702089)
